6-(4-(3-(methylsulfonyl)benzylamino)-5-(trifluoromethyl)pyrimidin-2-ylamino)-3,4-dihydroquinolin-2(1H)-one
Homo sapiens, Comparative Toxicogenomics Database, MeSH C521108

6-(4-(3-(methylsulfonyl)benzylamino)-5-(trifluoromethyl)pyrimidin-2-ylamino)-3,4-dihydroquinolin-2(1H)-one results in decreased expression of protein:
- MMP7 (PMID 38050825)

6-(4-(3-(methylsulfonyl)benzylamino)-5-(trifluoromethyl)pyrimidin-2-ylamino)-3,4-dihydroquinolin-2(1H)-one results in decreased phosphorylation of protein:
- PTK2 (PMID 26621329)

Interactions in context:
- 6-(4-(3-(methylsulfonyl)benzylamino)-5-(trifluoromethyl)pyrimidin-2-ylamino)-3,4-dihydroquinolin-2(1H)-one inhibits the reaction [4-cresol sulfate results in decreased expression of CDH1 protein] (PMID 31873818)
- 6-(4-(3-(methylsulfonyl)benzylamino)-5-(trifluoromethyl)pyrimidin-2-ylamino)-3,4-dihydroquinolin-2(1H)-one inhibits the reaction [Vehicle Emissions results in increased expression of MMP2 mRNA] (PMID 26621329)
- 6-(4-(3-(methylsulfonyl)benzylamino)-5-(trifluoromethyl)pyrimidin-2-ylamino)-3,4-dihydroquinolin-2(1H)-one inhibits the reaction [4-cresol sulfate results in increased phosphorylation of MYLK protein] (PMID 31873818)
- 6-(4-(3-(methylsulfonyl)benzylamino)-5-(trifluoromethyl)pyrimidin-2-ylamino)-3,4-dihydroquinolin-2(1H)-one affects the reaction [4-cresol sulfate affects the localization of PTK2 protein] (PMID 31873818)
- 6-(4-(3-(methylsulfonyl)benzylamino)-5-(trifluoromethyl)pyrimidin-2-ylamino)-3,4-dihydroquinolin-2(1H)-one inhibits the reaction [4-cresol sulfate results in increased phosphorylation of PTK2 protein] (PMID 31873818)
- 6-(4-(3-(methylsulfonyl)benzylamino)-5-(trifluoromethyl)pyrimidin-2-ylamino)-3,4-dihydroquinolin-2(1H)-one inhibits the reaction [4-cresol sulfate results in increased expression of SNAI1 protein] (PMID 31873818)
- 6-(4-(3-(methylsulfonyl)benzylamino)-5-(trifluoromethyl)pyrimidin-2-ylamino)-3,4-dihydroquinolin-2(1H)-one inhibits the reaction [4-cresol sulfate results in increased expression of SNAI2 protein] (PMID 31873818)
- 6-(4-(3-(methylsulfonyl)benzylamino)-5-(trifluoromethyl)pyrimidin-2-ylamino)-3,4-dihydroquinolin-2(1H)-one inhibits the reaction [4-cresol sulfate results in increased expression of VIM protein] (PMID 31873818)

Effects on cell and tissue processes:
- 6-(4-(3-(methylsulfonyl)benzylamino)-5-(trifluoromethyl)pyrimidin-2-ylamino)-3,4-dihydroquinolin-2(1H)-one results in increased actin filament polymerization, in Liver, Stem Cells, Cell Line, Tumor (PMID 28395993)
- 6-(4-(3-(methylsulfonyl)benzylamino)-5-(trifluoromethyl)pyrimidin-2-ylamino)-3,4-dihydroquinolin-2(1H)-one results in decreased cell migration, in Liver, Stem Cells, Cell Line, Tumor (PMID 28395993)
- 6-(4-(3-(methylsulfonyl)benzylamino)-5-(trifluoromethyl)pyrimidin-2-ylamino)-3,4-dihydroquinolin-2(1H)-one results in increased negative regulation of cell migration, in Liver, Endothelial Cells, Cell Line, Tumor (PMID 38050825)
- 6-(4-(3-(methylsulfonyl)benzylamino)-5-(trifluoromethyl)pyrimidin-2-ylamino)-3,4-dihydroquinolin-2(1H)-one inhibits the reaction [4-cresol sulfate results in increased unidimensional cell growth], in Urinary Bladder, Cell Line, Tumor (PMID 31873818)
- 6-(4-(3-(methylsulfonyl)benzylamino)-5-(trifluoromethyl)pyrimidin-2-ylamino)-3,4-dihydroquinolin-2(1H)-one inhibits the reaction [[4-cresol sulfate results in increased unidimensional cell growth] which affects the localization of PTK2 protein], in Urinary Bladder, Cell Line, Tumor (PMID 31873818)
- 6-(4-(3-(methylsulfonyl)benzylamino)-5-(trifluoromethyl)pyrimidin-2-ylamino)-3,4-dihydroquinolin-2(1H)-one inhibits the reaction [4-cresol sulfate results in increased wound healing, spreading of cells], in Urinary Bladder, Cell Line, Tumor (PMID 31873818)
